Organism: Homo sapiens

Regulation collected from pathway and interaction resources:
EDN3 (Endothelin-3) activates [this gene product] [CellChatDB, CellPhoneDB, CellTalkDB, EMBRACE, Fantom5, Guide2Pharma, HINT, HPMR, HPRD, ICELLNET, Kirouac2010, Ramilowski2015, SIGNOR, STRING, Wang, connectomeDB2020, iTALK, scConnect; PMID 11982704, 7524189, 8001160, 8086489, 8460684, 8904635, 30413709, 7509919, 15629009, 8440682]
EDN1 (Endothelin-1) activates [this gene product] [CellCall, CellChatDB, CellPhoneDB, CellTalkDB, Cellinker, EMBRACE, Fantom5, HINT, HPRD, ICELLNET, KEGG, Ramilowski2015, SIGNOR, SPIKE, STRING, Wang, connectomeDB2020, iTALK; PMID 12972292, 23597562, 36882417, 37096326, 15629009, 8440682, 16597412, 16713569]
EDN2 (Endothelin-2) acts on [this gene product] [CellChatDB, CellPhoneDB, CellTalkDB, Cellinker, EMBRACE, Fantom5, ICELLNET, Ramilowski2015, STRING, connectomeDB2020, iTALK; PMID 18199583, 15629009, 8440682, 14659083]
SOX10 (Transcription factor SOX-10) activates [this gene product] [SPIKE; PMID 15170213, 16623715]
GDNF (Glial cell line-derived neurotrophic factor) acts on [this gene product] [CellTalkDB, Fantom5, STRING, iTALK; PMID 32196115]
GNAI2 (Guanine nucleotide-binding protein G(i) subunit alpha-2) acts on [this gene product] [CellTalkDB, EMBRACE, Fantom5, STRING, iTALK; PMID 32196115]
GRK6 (G protein-coupled receptor kinase 6) acts on [this gene product] [HPRD, PhosphoPoint; PMID 9211925]
SOX10 (Transcription factor SOX-10) induces transcription of [this gene product] [DoRothEA-A, ExTRI, GEREDB, PAZAR, TFactS, TFe, TRRUST, DoRothEA confidence A; PMID 16412618, 16623715, 16921166]
HIF1A (Hypoxia-inducible factor 1-alpha) induces transcription of [this gene product] [ARACNe-GTEx, ExTRI, TRRUST, DoRothEA confidence A; PMID 18411415, 19783678]
SP1 (Transcription factor Sp1) induces transcription of [this gene product] [ExTRI, GEREDB, RegNetwork, TRED, TRRUST, DoRothEA confidence A; PMID 16623715, 16921166]
FOXP3 (Forkhead box protein P3) regulates transcription of [this gene product] [HTRIdb; PMID 20554955]
Small molecules without a cited paper, each acts on [this gene product]: 36314 [CancerDrugsDB]
Binding partners, no direction known: GNB1 [HINT, Wang; PMID 36882417]

Intercellular roles and location: adhesion, cell adhesion, cell surface, extracellular, intracellular, plasma membrane, plasma membrane transmembrane, receptor, transmembrane

Target: EDNRB
Identifier: P24530
Protein name: Endothelin receptor type B